Text mining of the figure suggests these Homo sapiens genes: FES, SLA, CBL

Caption: Metabolic map showing selected pathways of D. restrictus. Metabolic pathways, both predicted from D. restrictus genome and analysed by functional genomics, are presented in a simplified bacterial cell. The cytoplasmic membrane is depicted in grey, the cytoplasm in blue shading. Dehalobacter restrictus genomic loci (Dehre_#) are indicated in parentheses, with black label showing proteins detected in the proteomic analysis and those not detected indicated in red. Three important pathways are given in detail: the Wood–Ljungdahl pathway (WL), the menaquinone biosynthesis pathway (MK) and the corrinoid biosynthesis pathway (Cbl).
Paper: The restricted metabolism of the obligate organohalide respiring bacterium Dehalobacter restrictus: lessons from tiered functional genomics. Aamani Rupakula, et al. Philos Trans R Soc Lond B Biol Sci. 2013 Apr 19;368(1616):20120325. PMC3638465, F1
Pathway figure: Metabolic map showing selected pathways of D
